Ortholog: zinc finger protein 341
KEGG ortholog K24852
Symbol: ZNF341

Diseases
* Hyper-IgE syndrome (H01968)

Functional classification
* KEGG Orthology (KO) > Brite Hierarchies > Protein families: genetic information processing > Transcription factors
* Transcription factors > Eukaryotic type > Zinc finger > Cys2His2 others

Genes in model organisms
* Homo sapiens (human): ZNF341
* Mus musculus (house mouse): Zfp341
* Rattus norvegicus (rat): Zfp341
* Danio rerio (zebrafish): znf341

References
* Frey-Jakobs S et al. ZNF341 controls STAT3 expression and thereby immunocompetence. Sci Immunol 3:eaat4941 (2018) doi:10.1126/sciimmunol.aat4941
